Reaction: a ceramide (MNXM1106782) + CoA (MNXM727276) = a sphingoid base (MNXM1364423) + an acyl-CoA (MNXM729253)
Not balanced or not checked.
Compounds:
- a ceramide (MNXM1106782; metacycM:Ceramides), C4H7NO3*2, charge 0, SMILES [*]C(=O)N[C@@H](CO)[C@@H]([*])O
- CoA (MNXM727276; chebi:57287), C21H32N7O16P3S, charge -4, SMILES CC(C)(COP(=O)([O-])OP(=O)([O-])OC[C@H]1O[C@@H](N2C=NC3=C2N=CN=C3N)[C@H](O)[C@@H]1OP(=O)([O-])[O-])[C@@H](O)C(=O)NCCC(=O)NCCS
- a sphingoid base (MNXM1364423; metacycM:Sphingoids), C3H9NO2*, charge 1, SMILES [*][C@@H](O)[C@@H]([NH3+])CO
- an acyl-CoA (MNXM729253; metacycM:ACYL-COA), C22H31N7O17P3S*, charge -4, SMILES [*]C(=O)SCCNC(=O)CCNC(=O)[C@H](O)C(C)(C)COP(=O)([O-])OP(=O)([O-])OC[C@H]1O[C@@H](N2C=NC3=C2N=CN=C3N)[C@H](O)[C@@H]1OP(=O)([O-])[O-]

The same reaction in each source database:
- MetaCyc: an acyl-CoA + a sphingoid base => a ceramide + coenzyme A + H+

Names: sphingosine N-acyltransferase
EC numbers: 2.3.1.24 (sphingosine N-acyltransferase)
Source identifiers: MetaCyc SPHINGOSINE-N-ACYLTRANSFERASE-RXN
MetaNetX MNXR123886
